(Gal)2 (Glc)1 (Cer)1
KEGG glycan G07500

Properties
Mass: 486.4 (Cer)
Composition: (Gal)2 (Glc)1 (Cer)1

Cross-references
CCSD
GlyTouCan: G45796AX
JCGGDB: JCGG-STR028960
